Reaction: diphosphate + dATP_biomass = dATP
Not balanced or not checked.
Compounds:
- diphosphate (MNXM11; chebi:33019), HO7P2, charge -3, SMILES [H]OP(=O)([O-])OP(=O)([O-])[O-]
- dATP_biomass (MNXM507549; seedM:cpd29830)
- dATP (MNXM286; chebi:61404), C10H12N5O12P3, charge -4, SMILES NC1=NC=NC2=C1N=CN2[C@H]1C[C@H](O)[C@@H](COP(=O)([O-])OP(=O)([O-])OP(=O)([O-])[O-])O1

The same reaction in each source database:
- ModelSEED: dATP = PPi + dATP_biomass

Names: R_Bc31

Source identifiers: ModelSEED rxn31138
MetaNetX MNXR179678
